Organism: Homo sapiens

Regulation collected from pathway and interaction resources:
ABL1 (Tyrosine-protein kinase ABL1) activates (majority of sources) or inhibits [this gene product] [ACSN, Adhesome, BioGRID, HINT, HPRD, IntAct, Lit-BM-17, PhosphoPoint, PhosphoSite, REACH, RLIMS-P, SPIKE, Sparser, Wang, iPTMnet, phosphoELM; PMID 10592173, 14604282, 16443220, 16955467, 18768933, 18835194, 19823681, 24412932, 7493940, 7926767, 8978305, 9820532, 9710592, 22286129, 33961781, 9053848, 8524328, 18794134, 18809728, 22581121, 26500649, 28734947, 20841568, 8083188, 10837221, 15459660, 21051857, 21199784, 21435002, 23331499, 26192618]
RAPGEF1 (Rap guanine nucleotide exchange factor 1) activates [this gene product] [Adhesome, BioGRID, HINT, HPRD, IntAct, NetPath, SPIKE, Wang; PMID 10339478, 10592173, 10753869, 10907644, 11167825, 11466412, 12671687, 16443220, 18835194, 8621483, 8978305, 9129019, 9311917, 9344843, 9374471, 9820532, 26496610, 33961781, 10926930, 8943292]
BCAR1 (Breast cancer anti-estrogen resistance protein 1) activates [this gene product] [Adhesome, Cui2007, HINT, HPRD, Lit-BM-17, NetPath, SPIKE, Wang; PMID 10592173, 10753828, 12345678, 18835194, 23770091, 8810278, 8978305, 9498705, 8943292]
BCR/ABL fusion acts on [this gene product] [PhosphoSite, iPTMnet; PMID 10608804, 15256422, 16424036, 19061839, 20697350, 34921014, 9053848, 9710592]
GAB1 (GRB2-associated-binding protein 1) activates [this gene product] [Adhesome, HINT, HPRD, IntAct, Lit-BM-17, Wang; PMID 10592173, 10753869, 10871282, 31585087, 23397142, 24728074, 25241761]
EGFR (Epidermal growth factor receptor) activates [this gene product] [DOMINO, HINT, IntAct, Lit-BM-17, PhosphoPoint, SPIKE, Wang; PMID 16729043, 24658140, 25402006, 23397142, 31980649, 18271526]
NEDD9 (Enhancer of filamentation 1) activates [this gene product] [Adhesome, HPRD, NetPath, SPIKE, Wang; PMID 10592173, 9020138, 9162067, 9405482, 9498705, 9820532]
BCR (Breakpoint cluster region protein) activates [this gene product] [HINT, HPRD, Lit-BM-17, PhosphoPoint, Sparser, Wang; PMID 10194128, 8978305, 9747873, 15143164, 26500649]
PXN (Paxillin) activates [this gene product] [Adhesome, HPRD, Wang; PMID 10592173, 11463817, 7493940, 8978305, 9710592]
MAP4K1 (Mitogen-activated protein kinase kinase kinase kinase 1) acts on [this gene product] [HINT, HPRD, NetPath, PhosphoPoint, SPIKE, Wang; PMID 9788432, 9891069, 11279207, 17145710]
DOCK1 (Dedicator of cytokinesis protein 1) activates [this gene product] [Adhesome, HINT; PMID 10592173, 26496610, 33961781]
KIT (Mast/stem cell growth factor receptor Kit) acts on [this gene product] [CancerCellMap, HPRD, LMPID, NetPath, PhosphoPoint, SPIKE, Wang; PMID 9092574, 23416972, 11071635]
MAP4K5 (Mitogen-activated protein kinase kinase kinase kinase 5) acts on [this gene product] [HINT, HPRD, PhosphoPoint, SPIKE; PMID 10648385, 9788432, 17145710]
ARHGAP32 (Rho GTPase-activating protein 32) activates [this gene product] [Adhesome, SignaLink3, Wang; PMID 12446789, 23331499]
ERBB2 (Receptor tyrosine-protein kinase erbB-2) acts on [this gene product] [DOMINO, HINT, PhosphoPoint, SPIKE; PMID 16273093, 22973453]
INSR (Insulin receptor) acts on [this gene product] [Adhesome, HPRD, PhosphoPoint, SPIKE, Wang; PMID 15522217, 17145710]
LYN (Tyrosine-protein kinase Lyn) acts on [this gene product] [Adhesome, HPRD, PhosphoPoint; PMID 11443118, 16781119]
PDGFRA (Platelet-derived growth factor receptor alpha) acts on [this gene product] [HPRD, Lit-BM-17, PhosphoPoint, Wang; PMID 9546424, 25241761]
A0A173G4P4 acts on [this gene product] [iPTMnet; PMID 9710592]
DOK7 (Protein Dok-7) activates [this gene product] [SIGNOR; PMID 20603078]
EPHB6 (Ephrin type-B receptor 6) acts on [this gene product] [HPRD, PhosphoPoint; PMID 11466354]
EPOR (Erythropoietin receptor) activates [this gene product] [HPRD, Wang; PMID 11443118]
ERBB3 (Receptor tyrosine-protein kinase erbB-3) acts on [this gene product] [DOMINO, PhosphoPoint, SPIKE; PMID 16273093]
ERBB4 (Receptor tyrosine-protein kinase erbB-4) acts on [this gene product] [DOMINO, PhosphoPoint, SPIKE; PMID 16729043]
IGF1R (Insulin-like growth factor 1 receptor) acts on [this gene product] [HPRD, PhosphoPoint; PMID 15522217]
ITGB1 (Integrin beta-1) activates [this gene product] [Adhesome, HPRD, Wang; PMID 19168626]
MAPK10 (Mitogen-activated protein kinase 10) acts on [this gene product] [NetworKIN, Wang; PMID 17570479]
SOCS1 (Suppressor of cytokine signaling 1) inhibits [this gene product] [Lit-BM-17, Wang; PMID 25814554]
SYK (Tyrosine-protein kinase SYK) acts on [this gene product] [Adhesome, HPRD, PhosphoPoint, Wang; PMID 11313252]
TYK2 (Non-receptor tyrosine-protein kinase TYK2) acts on [this gene product] [HPRD, PhosphoPoint; PMID 9374471]
ZAP70 (Tyrosine-protein kinase ZAP-70) acts on [this gene product] [NetPath, PhosphoPoint, Wang; PMID 12504004]
Signalling regulators without a cited paper, each activates [this gene product]: ACTA1, ACTN1, ACTN2, ACTN3, ACTN4, BDNF, CAPN1, COL1A1, CSK, FN1, IL2, IL2RA, IL2RB, IL2RG, IRS1, ITGA1, ITGA10, ITGA11, ITGA2, ITGA2B, ITGA3, ITGA4, ITGA5, ITGA6, ITGA7, ITGA8, ITGA9, ITGAD, ITGAE, ITGAL, ITGAM, ITGAV, ITGAX, ITGB2, ITGB3, ITGB4, ITGB5, ITGB6, ITGB7, ITGB8, JAK1, JAK2, JAK3, LAMA1, LRP8, NGF, NTF3, NTF4, NTRK1, NTRK2, NTRK3, PTK2, RELN, TLN1, TNS1, VCL, VLDLR, ZYX [Wang]
Signalling regulators without a cited paper, each inhibits [this gene product]: PTPN6 [Wang]
HIF1A (Hypoxia-inducible factor 1-alpha) regulates transcription of [this gene product] [HTRIdb; PMID 19828020]
hsa-miR-200c targets the mRNA of [this gene product] [miRTarBase; PMID 26079153, 26728244, 38717531]
hsa-miR-126 targets the mRNA of [this gene product] [miRTarBase, miRecords; PMID 24055140, 18602365]
hsa-miR-107 targets the mRNA of [this gene product] [miRecords; PMID 19688090]
hsa-miR-124-3p targets the mRNA of [this gene product] [miRTarBase; PMID 33094104]
hsa-miR-15a-5p targets the mRNA of [this gene product] [miRTarBase; PMID 21880628]
hsa-miR-29a-3p targets the mRNA of [this gene product] [miRTarBase; PMID 32467986]
Small molecules without a cited paper, each acts on [this gene product]: 123631, 3062316 [CancerDrugsDB]
Phosphorylation at Tyr207 by ABL1 [HPRD, KEA, PhosphoSite, REACH, RLIMS-P, Sparser, phosphoELM; PMID 9053848, 9710592, 18794134, 18809728, 22581121, 26500649, 28734947]
Binding partners, no direction known: CBL [Adhesome, BioGRID, CancerCellMap, DOMINO, HINT, HPRD, IntAct, Lit-BM-17, NetPath, SPIKE, Wang; PMID 10204582, 10391678, 10907644, 11133830, 12244174, 14604282, 15107835, 15358160, 15556646, 16982329, 18835194, 7545163, 8626543, 8662998, 8978305, 9092574, 9129019, 9162067, 9311917, 9344843, 9461587, 9590251, 9820532, 9851874, 10657627, 24886428, 33961781, 36720192, 8524328, 8621483, 9195915, 25814554, 10608804, 11157475, 11263968, 11399323, 11553620, 16503409, 9988765, 8943292]; CBLB [ELM, HINT, HPRD, IntAct, Lit-BM-17, NetPath, SPIKE, Wang; PMID 10022120, 25814554]; CRK [Adhesome, HPRD, SPIKE, Wang; PMID 9614078, 16713569]; [this gene product] [DIP, HINT, IntAct, Lit-BM-17, NetPath; PMID 17161365, 19168626, 11071635, 11097834, 11334882, 12504004, 8943292, 9020138, 9092574, 9344843, 9461587, 9660791]; DOK1 [CancerCellMap, HINT, HPRD, Lit-BM-17, NetPath, SPIKE, Wang; PMID 11071635, 9822717, 11553620, 25814554]; GAB2 [HPRD, Lit-BM-17, NetPath, SPIKE, Wang; PMID 11334882, 10871282]; GRB2 [Adhesome, HPRD, NetPath; PMID 10477741, 9461587]; INPP5D [Adhesome, HPRD, Wang; PMID 11031258, 11443118]; KIDINS220 [HPRD, Wang; PMID 15167895]; PTPN11 [Adhesome, HPRD, Lit-BM-17, NetPath, SPIKE, Wang; PMID 9344843, 23397142, 9660791]; SHC1 [Adhesome, HPRD, NetPath, SPIKE, Wang; PMID 9344843, 9461587]; SOS1 [Adhesome, HINT, HPRD, NetPath, SPIKE, Wang; PMID 8978305, 9162067, 26496610, 33961781, 8943292]; SOS2 [HPRD, NetPath, SPIKE, Wang; PMID 8943292]; STAT5A [BioGRID, HINT, HPRD, InnateDB, Lit-BM-17, MPPI, NetPath, SPIKE, Wang; PMID 9657743, 9837784, 9845531, 9872990, 11167825, 10926930, 11097834]; STAT5B [HINT, HPRD, InnateDB, NetPath, Wang; PMID 10720694, 11097834, 9845531, 9872990, 10926930]; TGFB1I1 [Adhesome, HPRD, SPIKE; PMID 11463817, 9858471, 16713569]; WAS [HPRD, NetPath, Wang; PMID 11313252, 12504004]; WIPF1 [HPRD, NetPath, SPIKE, Wang; PMID 12504004]

Intercellular roles and location: adhesion, cell adhesion, intracellular, intracellular intercellular related, plasma membrane
NetPath pathways: B cell receptor (BCR); Epidermal growth factor receptor (EGFR); Interleukin-2 (IL-2); Interleukin-3 (IL-3); Interleukin-5 (IL-5); Kit Receptor; T Cell Receptor (TCR)
SignaLink pathways: Innate immune pathways; Receptor tyrosine kinase; T-cell receptor

Target: CRKL
Identifier: P46109
Protein name: Crk-like protein